Dimethyl Sulfoxide (part 2 of 2)
Homo sapiens, Comparative Toxicogenomics Database, MeSH D004121

- 3,4,5,3',4'-pentachlorobiphenyl affects the reaction [[Tretinoin co-treated with Dimethyl Sulfoxide] results in increased expression of TERF1 mRNA] (PMID 26330309)
- [Tretinoin co-treated with Dimethyl Sulfoxide] results in increased expression of TERF1 mRNA (PMID 26330309)
- [2,4,5,2',4',5'-hexachlorobiphenyl co-treated with Dimethyl Sulfoxide co-treated with Tretinoin] results in decreased expression of TERF2 mRNA (PMID 26330309)
- [Tretinoin co-treated with Dimethyl Sulfoxide] results in increased expression of TERF2 mRNA (PMID 26330309)
- 2,4,5,2',4',5'-hexachlorobiphenyl promotes the reaction [[Tretinoin co-treated with Dimethyl Sulfoxide] results in decreased activity of TERT protein] (PMID 26330309)
- 3,4,5,3',4'-pentachlorobiphenyl inhibits the reaction [[Tretinoin co-treated with Dimethyl Sulfoxide] results in decreased expression of TERT mRNA] (PMID 26330309)
- 3,4,5,3',4'-pentachlorobiphenyl promotes the reaction [[Tretinoin co-treated with Dimethyl Sulfoxide] results in decreased activity of TERT protein] (PMID 26330309)
- [Tretinoin co-treated with Dimethyl Sulfoxide] results in decreased activity of TERT protein (PMID 26330309)
- [Tretinoin co-treated with Dimethyl Sulfoxide] results in decreased expression of TERT mRNA (PMID 26330309)
- [Dimethyl Sulfoxide co-treated with TGFB1 protein] results in decreased abundance of Adenosine Triphosphate (PMID 35366062)
- [Dimethyl Sulfoxide co-treated with TGFB1 protein] results in increased expression of TIMP1 mRNA (PMID 35366062)
- [Dimethyl Sulfoxide co-treated with TGFB1 protein] results in increased expression of TIMP2 mRNA (PMID 35366062)
- [Dimethyl Sulfoxide co-treated with TGFB1 protein] results in increased expression of VIM mRNA (PMID 35366062)
- [Dimethyl Sulfoxide co-treated with TGFB1 protein] results in increased expression of ZEB1 mRNA (PMID 35366062)
- [Dimethyl Sulfoxide co-treated with TGFB1 protein] results in increased expression of ZEB2 mRNA (PMID 35366062)
- Dimethyl Sulfoxide promotes the reaction [Alitretinoin results in increased expression of TGM2 mRNA] (PMID 15964820)
- Dimethyl Sulfoxide promotes the reaction [Alitretinoin results in increased expression of TGM2 protein] (PMID 15964820)
- periodate-oxidized adenosine inhibits the reaction [Dimethyl Sulfoxide promotes the reaction [Alitretinoin results in increased expression of TGM2 mRNA]] (PMID 15964820)
- Dimethyl Sulfoxide inhibits the reaction [Hydrogen Peroxide results in increased expression of TNFRSF1A protein] (PMID 9870925)
- Dimethyl Sulfoxide inhibits the reaction [Tetradecanoylphorbol Acetate results in increased expression of TNFRSF1A protein] (PMID 9870925)

Effects on cell and tissue processes:
- Dimethyl Sulfoxide results in increased apoptotic DNA fragmentation, in U937 Cells (PMID 8721951)
- Dimethyl Sulfoxide inhibits the reaction [Hydrogen Peroxide inhibits the reaction [Etoposide results in increased apoptotic process]], in Cell Line, Tumor (PMID 10891466)
- Dimethyl Sulfoxide results in increased apoptotic process, in U937 Cells (PMID 8721951)
- Dimethyl Sulfoxide results in increased apoptotic process, in A549 Cells (PMID 29960020)
- [Hydrogen Peroxide co-treated with Dimethyl Sulfoxide] results in increased apoptotic process, in Cell Line, Tumor (PMID 10891466)
- tempol inhibits the reaction [Hydrogen Peroxide inhibits the reaction [Dimethyl Sulfoxide results in increased apoptotic process]], in Cell Line, Tumor (PMID 10891466)
- Tetradecanoylphorbol Acetate inhibits the reaction [Dimethyl Sulfoxide results in increased apoptotic process], in U937 Cells (PMID 8721951)
- Zinc inhibits the reaction [Dimethyl Sulfoxide results in increased apoptotic process], in U937 Cells (PMID 8721951)
- [Dimethyl Sulfoxide results in increased cell differentiation] inhibits the reaction [dimethylarsinous acid results in increased cell death], in Liver, Stem Cells, Cell Line (PMID 30262279)
- Dimethyl Sulfoxide results in decreased cell differentiation, in HL-60 Cells (PMID 7909661)
- Dimethyl Sulfoxide results in increased cell differentiation, in HL-60 Cells (PMID 1648909)
- Dimethyl Sulfoxide results in increased cell differentiation, in Liver, Stem Cells, Cell Line (PMID 30262279)
- Staurosporine promotes the reaction [Dimethyl Sulfoxide results in increased cell differentiation], in HL-60 Cells (PMID 1648909)
- [Tretinoin co-treated with Dimethyl Sulfoxide] results in increased cell population proliferation, in HL-60 Cells (PMID 26330309)
- Dimethyl Sulfoxide results in decreased cellular metabolic process, in Neurons, Cell Line, Tumor (PMID 32061760)
- Dimethyl Sulfoxide results in increased cellular response to DNA damage stimulus, in A549 Cells (PMID 29960020)
- Dimethyl Sulfoxide inhibits the reaction [cyanoginosin LR results in increased DNA catabolic process], in Hep G2 Cells (PMID 12467660)
- [Dimethyl Sulfoxide results in increased negative regulation of mitotic cell cycle] which results in increased G0 to G1 transition, in Hep G2 Cells (PMID 31877331)
- [Tretinoin co-treated with Dimethyl Sulfoxide] results in decreased G2/M transition of mitotic cell cycle, in HL-60 Cells (PMID 26330309)
- 2,4,5,2',4',5'-hexachlorobiphenyl inhibits the reaction [[Tretinoin co-treated with Dimethyl Sulfoxide] results in increased granulocyte differentiation], in HL-60 Cells (PMID 26330309)
- 3,4,5,3',4'-pentachlorobiphenyl inhibits the reaction [[Tretinoin co-treated with Dimethyl Sulfoxide] results in increased granulocyte differentiation], in HL-60 Cells (PMID 26330309)
- [Tretinoin co-treated with Dimethyl Sulfoxide] results in increased granulocyte differentiation, in HL-60 Cells (PMID 26330309)
- Acetylcysteine inhibits the reaction [[[Dimethyl Sulfoxide results in increased hepatocyte differentiation] which results in decreased susceptibility to Diclofenac] affects the reaction [Diclofenac results in increased activity of CASP8 protein]], in Hepatocytes, Cell Line (PMID 27313093)
- Acetylcysteine inhibits the reaction [[[Dimethyl Sulfoxide results in increased hepatocyte differentiation] which results in decreased susceptibility to Diclofenac] affects the reaction [[TNF protein co-treated with Diclofenac] results in increased activity of CASP8 protein]], in Hepatocytes, Cell Line (PMID 27313093)
- Acetylcysteine inhibits the reaction [TNF protein inhibits the reaction [[[Dimethyl Sulfoxide results in increased hepatocyte differentiation] which results in decreased susceptibility to Diclofenac] inhibits the reaction [Diclofenac results in increased activity of CASP8 protein]]], in Hepatocytes, Cell Line (PMID 27313093)
- benzyloxycarbonyl-leucyl-glutamyl-histidyl-aspartic acid fluoromethyl ketone inhibits the reaction [[[Dimethyl Sulfoxide results in increased hepatocyte differentiation] which results in decreased susceptibility to Diclofenac] affects the reaction [Diclofenac results in increased activity of CASP8 protein]], in Hepatocytes, Cell Line (PMID 27313093)
- benzyloxycarbonyl-leucyl-glutamyl-histidyl-aspartic acid fluoromethyl ketone inhibits the reaction [[[Dimethyl Sulfoxide results in increased hepatocyte differentiation] which results in decreased susceptibility to Diclofenac] affects the reaction [[TNF protein co-treated with Diclofenac] results in increased activity of CASP8 protein]], in Hepatocytes, Cell Line (PMID 27313093)
- benzyloxycarbonyl-leucyl-glutamyl-histidyl-aspartic acid fluoromethyl ketone inhibits the reaction [TNF protein inhibits the reaction [[[Dimethyl Sulfoxide results in increased hepatocyte differentiation] which results in decreased susceptibility to Diclofenac] inhibits the reaction [Diclofenac results in increased activity of CASP8 protein]]], in Hepatocytes, Cell Line (PMID 27313093)
- Diclofenac promotes the reaction [TNF protein inhibits the reaction [[[Dimethyl Sulfoxide results in increased hepatocyte differentiation] which results in decreased susceptibility to Diclofenac] which results in decreased activity of CASP3 protein]], in Hepatocytes, Cell Line (PMID 27313093)
- Dimethyl Sulfoxide results in increased hepatocyte differentiation, in Hepatocytes, Cell Line (PMID 27313093)
- [Dimethyl Sulfoxide results in increased hepatocyte differentiation] promotes the reaction [TNF protein results in decreased activity of CYP2C9 protein], in Hepatocytes, Cell Line (PMID 27313093)
- [Dimethyl Sulfoxide results in increased hepatocyte differentiation] promotes the reaction [TNF protein results in decreased activity of CYP3A4 protein], in Hepatocytes, Cell Line (PMID 27313093)
- [Dimethyl Sulfoxide results in increased hepatocyte differentiation] promotes the reaction [TNF protein results in decreased expression of CYP2C9 mRNA], in Hepatocytes, Cell Line (PMID 27313093)
- [Dimethyl Sulfoxide results in increased hepatocyte differentiation] promotes the reaction [TNF protein results in decreased expression of CYP3A4 mRNA], in Hepatocytes, Cell Line (PMID 27313093)
- [Dimethyl Sulfoxide results in increased hepatocyte differentiation] which results in decreased susceptibility to Diclofenac, in Hepatocytes, Cell Line (PMID 27313093)
- [[Dimethyl Sulfoxide results in increased hepatocyte differentiation] which results in decreased susceptibility to Diclofenac] affects the reaction [Diclofenac results in increased activity of CASP8 protein], in Hepatocytes, Cell Line (PMID 27313093)
- [[Dimethyl Sulfoxide results in increased hepatocyte differentiation] which results in decreased susceptibility to Diclofenac] affects the reaction [[TNF protein co-treated with Diclofenac] results in increased activity of CASP8 protein], in Hepatocytes, Cell Line (PMID 27313093)
- [[Dimethyl Sulfoxide results in increased hepatocyte differentiation] which results in decreased susceptibility to Diclofenac] inhibits the reaction [Diclofenac results in increased activity of CASP8 protein], in Hepatocytes, Cell Line (PMID 27313093)
- [[Dimethyl Sulfoxide results in increased hepatocyte differentiation] which results in decreased susceptibility to Diclofenac] inhibits the reaction [Diclofenac results in increased expression of ATF4 mRNA], in Hepatocytes, Cell Line (PMID 27313093)
- [[Dimethyl Sulfoxide results in increased hepatocyte differentiation] which results in decreased susceptibility to Diclofenac] inhibits the reaction [Diclofenac results in increased expression of DDIT3 mRNA], in Hepatocytes, Cell Line (PMID 27313093)
- [[Dimethyl Sulfoxide results in increased hepatocyte differentiation] which results in decreased susceptibility to Diclofenac] inhibits the reaction [Diclofenac results in increased expression of HMOX1 mRNA], in Hepatocytes, Cell Line (PMID 27313093)
- [[Dimethyl Sulfoxide results in increased hepatocyte differentiation] which results in decreased susceptibility to Diclofenac] inhibits the reaction [Diclofenac results in increased expression of HSPA5 mRNA], in Hepatocytes, Cell Line (PMID 27313093)
- [[Dimethyl Sulfoxide results in increased hepatocyte differentiation] which results in decreased susceptibility to Diclofenac] inhibits the reaction [Diclofenac results in increased expression of SOD2 mRNA], in Hepatocytes, Cell Line (PMID 27313093)
- [[Dimethyl Sulfoxide results in increased hepatocyte differentiation] which results in decreased susceptibility to Diclofenac] inhibits the reaction [Diclofenac results in increased reactive oxygen species biosynthetic process], in Hepatocytes, Cell Line (PMID 27313093)
- [[Dimethyl Sulfoxide results in increased hepatocyte differentiation] which results in decreased susceptibility to Diclofenac] which results in decreased activity of CASP3 protein, in Hepatocytes, Cell Line (PMID 27313093)
- [Dimethyl Sulfoxide results in increased hepatocyte differentiation] which results in increased expression of GSTA1 protein, in Hepatocytes, Cell Line (PMID 27313093)
- [Dimethyl Sulfoxide results in increased hepatocyte differentiation] which results in increased expression of GSTM1 protein, in Hepatocytes, Cell Line (PMID 27313093)
- Ethacrynic Acid inhibits the reaction [[[Dimethyl Sulfoxide results in increased hepatocyte differentiation] which results in decreased susceptibility to Diclofenac] which results in decreased activity of CASP3 protein], in Hepatocytes, Cell Line (PMID 27313093)
- Ethacrynic Acid promotes the reaction [Diclofenac promotes the reaction [TNF protein inhibits the reaction [[[Dimethyl Sulfoxide results in increased hepatocyte differentiation] which results in decreased susceptibility to Diclofenac] which results in decreased activity of CASP3 protein]]], in Hepatocytes, Cell Line (PMID 27313093)
- TNF protein affects the reaction [[[Dimethyl Sulfoxide results in increased hepatocyte differentiation] which results in decreased susceptibility to Diclofenac] inhibits the reaction [Diclofenac results in increased expression of HSPA5 mRNA]], in Hepatocytes, Cell Line (PMID 27313093)
- TNF protein affects the reaction [[[Dimethyl Sulfoxide results in increased hepatocyte differentiation] which results in decreased susceptibility to Diclofenac] inhibits the reaction [Diclofenac results in increased expression of SOD2 mRNA]], in Hepatocytes, Cell Line (PMID 27313093)
- TNF protein inhibits the reaction [[Dimethyl Sulfoxide results in increased hepatocyte differentiation] which results in decreased susceptibility to Diclofenac], in Hepatocytes, Cell Line (PMID 27313093)
- TNF protein inhibits the reaction [[[Dimethyl Sulfoxide results in increased hepatocyte differentiation] which results in decreased susceptibility to Diclofenac] inhibits the reaction [Diclofenac results in increased activity of CASP8 protein]], in Hepatocytes, Cell Line (PMID 27313093)
- TNF protein inhibits the reaction [[[Dimethyl Sulfoxide results in increased hepatocyte differentiation] which results in decreased susceptibility to Diclofenac] inhibits the reaction [Diclofenac results in increased expression of ATF4 mRNA]], in Hepatocytes, Cell Line (PMID 27313093)
- TNF protein inhibits the reaction [[[Dimethyl Sulfoxide results in increased hepatocyte differentiation] which results in decreased susceptibility to Diclofenac] inhibits the reaction [Diclofenac results in increased expression of DDIT3 mRNA]], in Hepatocytes, Cell Line (PMID 27313093)
- TNF protein inhibits the reaction [[[Dimethyl Sulfoxide results in increased hepatocyte differentiation] which results in decreased susceptibility to Diclofenac] inhibits the reaction [Diclofenac results in increased reactive oxygen species biosynthetic process]], in Hepatocytes, Cell Line (PMID 27313093)
- TNF protein inhibits the reaction [[[Dimethyl Sulfoxide results in increased hepatocyte differentiation] which results in decreased susceptibility to Diclofenac] which results in decreased activity of CASP3 protein], in Hepatocytes, Cell Line (PMID 27313093)
- [TNF protein inhibits the reaction [[Dimethyl Sulfoxide results in increased hepatocyte differentiation] which results in decreased susceptibility to Diclofenac]] which results in decreased expression of CRP mRNA, in Hepatocytes, Cell Line (PMID 27313093)
- [TNF protein inhibits the reaction [[Dimethyl Sulfoxide results in increased hepatocyte differentiation] which results in decreased susceptibility to Diclofenac]] which results in decreased expression of CXCL8 mRNA, in Hepatocytes, Cell Line (PMID 27313093)
- [TNF protein inhibits the reaction [[Dimethyl Sulfoxide results in increased hepatocyte differentiation] which results in decreased susceptibility to Diclofenac]] which results in decreased expression of CYP2C9 mRNA, in Hepatocytes, Cell Line (PMID 27313093)
- [TNF protein inhibits the reaction [[Dimethyl Sulfoxide results in increased hepatocyte differentiation] which results in decreased susceptibility to Diclofenac]] which results in decreased expression of CYP3A4 mRNA, in Hepatocytes, Cell Line (PMID 27313093)
- [TNF protein inhibits the reaction [[Dimethyl Sulfoxide results in increased hepatocyte differentiation] which results in decreased susceptibility to Diclofenac]] which results in decreased secretion of CRP protein, in Hepatocytes, Cell Line (PMID 27313093)
- [TNF protein inhibits the reaction [[Dimethyl Sulfoxide results in increased hepatocyte differentiation] which results in decreased susceptibility to Diclofenac]] which results in decreased secretion of CXCL8 protein, in Hepatocytes, Cell Line (PMID 27313093)
- Dimethyl Sulfoxide affects histone H3 acetylation, in Hep G2 Cells (PMID 31877331)
- Dimethyl Sulfoxide affects the reaction [Rifampin affects histone H3 acetylation], in Hep G2 Cells (PMID 31877331)
- Dimethyl Sulfoxide affects histone H4 acetylation, in Hep G2 Cells (PMID 31877331)
- Dimethyl Sulfoxide affects the reaction [Rifampin affects histone H4 acetylation], in Hep G2 Cells (PMID 31877331)
- Dimethyl Sulfoxide affects histone H4-K12 acetylation, in Hep G2 Cells (PMID 31877331)
- Dimethyl Sulfoxide affects the reaction [Rifampin affects histone H4-K12 acetylation], in Hep G2 Cells (PMID 31877331)
- Dimethyl Sulfoxide affects histone H4-R3 methylation, in Hep G2 Cells (PMID 31877331)
- Dimethyl Sulfoxide affects the reaction [Rifampin affects histone H4-R3 methylation], in Hep G2 Cells (PMID 31877331)
- [[Polystyrenes results in increased abundance of Microplastics] which affects metabolic process] which results in decreased abundance of Dimethyl Sulfoxide, in Liver, Epithelial Cells, Cell Line, Transformed (PMID 38065500)
- Dimethyl Sulfoxide affects mitotic cell cycle process, in Breast, Epithelial Cells, Cell Line, Transformed (PMID 32466334)
- Dimethyl Sulfoxide affects mitotic cell cycle process, in MCF-7 Cells (PMID 32466334)
- Dimethyl Sulfoxide results in increased myeloid cell differentiation, in HL-60 Cells (PMID 26036281)
- Dimethyl Sulfoxide results in increased negative regulation of mitotic cell cycle, in A549 Cells (PMID 29960020)
- Dimethyl Sulfoxide results in increased negative regulation of mitotic cell cycle, in Hep G2 Cells (PMID 31877331)
- Dimethyl Sulfoxide results in increased neutrophil differentiation, in HL-60 Cells (PMID 38341106)
- [Dimethyl Sulfoxide results in increased neutrophil differentiation] which results in increased expression of ITGAM mRNA, in HL-60 Cells (PMID 38341106)
- GSK484 inhibits the reaction [[Tetradecanoylphorbol Acetate co-treated with Dimethyl Sulfoxide] results in increased neutrophil extracellular trap], in HL-60 Cells, Neutrophils (PMID 38341106)
- GSK484 inhibits the reaction [[[Tetradecanoylphorbol Acetate co-treated with Dimethyl Sulfoxide] results in increased neutrophil extracellular trap] which results in increased activity of MPO protein], in HL-60 Cells, Neutrophils (PMID 38341106)
- [Irinotecan co-treated with Dimethyl Sulfoxide] results in increased neutrophil extracellular trap, in HL-60 Cells, Neutrophils (PMID 38341106)
- [[Irinotecan co-treated with Dimethyl Sulfoxide] results in increased neutrophil extracellular trap] which results in increased activity of MPO protein, in HL-60 Cells, Neutrophils (PMID 38341106)
- Irinotecan promotes the reaction [[Tetradecanoylphorbol Acetate co-treated with Dimethyl Sulfoxide] results in increased neutrophil extracellular trap], in HL-60 Cells, Neutrophils (PMID 38341106)
- [Irinotecan promotes the reaction [[Tetradecanoylphorbol Acetate co-treated with Dimethyl Sulfoxide] results in increased neutrophil extracellular trap]] which results in increased activity of MPO protein, in HL-60 Cells, Neutrophils (PMID 38341106)
- phenethyl isothiocyanate inhibits the reaction [[Tetradecanoylphorbol Acetate co-treated with Dimethyl Sulfoxide] results in increased neutrophil extracellular trap], in HL-60 Cells, Neutrophils (PMID 38341106)
- phenethyl isothiocyanate inhibits the reaction [[[Tetradecanoylphorbol Acetate co-treated with Dimethyl Sulfoxide] results in increased neutrophil extracellular trap] which results in increased activity of MPO protein], in HL-60 Cells, Neutrophils (PMID 38341106)
- [Tetradecanoylphorbol Acetate co-treated with Dimethyl Sulfoxide] results in increased neutrophil extracellular trap, in HL-60 Cells, Neutrophils (PMID 38341106)
- [[Tetradecanoylphorbol Acetate co-treated with Dimethyl Sulfoxide] results in increased neutrophil extracellular trap] which results in increased activity of MPO protein, in HL-60 Cells, Neutrophils (PMID 38341106)
- Dimethyl Sulfoxide results in increased positive regulation of ATP metabolic process, in Bronchi, Epithelial Cells, Cell Line (PMID 29448087)
- [Dimethyl Sulfoxide results in increased positive regulation of ATP metabolic process] which results in increased abundance of Adenosine Triphosphate, in Bronchi, Epithelial Cells, Cell Line (PMID 29448087)
- Dimethyl Sulfoxide inhibits the reaction [Resveratrol inhibits the reaction [1-Methyl-4-phenylpyridinium affects positive regulation of cell death]], in Cell Line, Tumor (PMID 23022493)
- Dimethyl Sulfoxide inhibits the reaction [Resveratrol inhibits the reaction [chloramine-T affects positive regulation of cell death]], in Cell Line, Tumor (PMID 23022493)
- Dimethyl Sulfoxide promotes the reaction [1-Methyl-4-phenylpyridinium affects positive regulation of cell death], in Cell Line, Tumor (PMID 23022493)
- Dimethyl Sulfoxide promotes the reaction [chloramine-T affects positive regulation of cell death], in Cell Line, Tumor (PMID 23022493)
- Dimethyl Sulfoxide results in increased positive regulation of cell death, in Bone and Bones, Mesenchymal Stem Cells, Cell Line, Tumor (PMID 28377212)
- [NFE2L2 protein affects the susceptibility to Dimethyl Sulfoxide] which results in increased positive regulation of cell population proliferation, in Precursor Cells, B-Lymphoid, Cell Line, Tumor (PMID 32023790)
- [Dimethyl Sulfoxide co-treated with hydrocortisone hemisuccinate] results in increased positive regulation of hepatocyte differentiation, in Hepatocytes, Cell Line, Tumor (PMID 35748891)
- Dimethyl Sulfoxide results in increased positive regulation of hepatocyte differentiation, in Hepatocytes, Cell Line, Tumor (PMID 31096615, 35366062)
- [hydrocortisone hemisuccinate co-treated with Dimethyl Sulfoxide] results in increased positive regulation of hepatocyte differentiation, in Hepatocytes, Cell Line, Tumor (PMID 18347083)
- [INHBA protein co-treated with Dimethyl Sulfoxide co-treated with HGF protein co-treated with OSM protein co-treated with Dexamethasone] results in increased positive regulation of hepatocyte differentiation, in Hepatocytes, Cell Line (PMID 25084468)
- Valproic Acid promotes the reaction [[INHBA protein co-treated with Dimethyl Sulfoxide co-treated with HGF protein co-treated with OSM protein co-treated with Dexamethasone] results in increased positive regulation of hepatocyte differentiation], in Hepatocytes, Cell Line (PMID 25084468)
- Dimethyl Sulfoxide results in decreased positive regulation of natural killer cell mediated cytotoxicity, in Killer Cells, Natural, Cells, Cultured (PMID 6694728)
- Dimethyl Sulfoxide results in increased positive regulation of necrotic cell death, in HL-60 Cells (PMID 9727944)
- [Tretinoin co-treated with Dimethyl Sulfoxide] affects regulation of G1/S transition of mitotic cell cycle, in HL-60 Cells (PMID 26330309)
- Dimethyl Sulfoxide affects regulation of glycolytic process, in HL-60 Cells (PMID 9727944)
- [Dimethyl Sulfoxide affects regulation of glycolytic process] which results in increased abundance of fructose-1,6-diphosphate, in HL-60 Cells (PMID 9727944)
- [Tretinoin co-treated with Dimethyl Sulfoxide] affects regulation of mitotic cell cycle, in HL-60 Cells (PMID 26330309)
- Dimethyl Sulfoxide affects regulation of phospholipid metabolic process, in HL-60 Cells (PMID 9727944)
- [Dimethyl Sulfoxide affects regulation of phospholipid metabolic process] which results in increased abundance of Phosphatidylethanolamines, in HL-60 Cells (PMID 9727944)
- Dimethyl Sulfoxide affects regulation of purine nucleotide metabolic process, in HL-60 Cells (PMID 9727944)
- [Dimethyl Sulfoxide affects regulation of purine nucleotide metabolic process] which results in decreased abundance of Adenosine Triphosphate, in HL-60 Cells (PMID 9727944)
- [Dimethyl Sulfoxide affects regulation of purine nucleotide metabolic process] which results in decreased abundance of NAD, in HL-60 Cells (PMID 9727944)
- Dimethyl Sulfoxide inhibits the reaction [Resveratrol inhibits the reaction [1-Methyl-4-phenylpyridinium affects response to toxic substance]], in Cell Line, Tumor (PMID 23022493)
- Dimethyl Sulfoxide inhibits the reaction [Resveratrol inhibits the reaction [chloramine-T affects response to toxic substance]], in Cell Line, Tumor (PMID 23022493)
- Dimethyl Sulfoxide promotes the reaction [1-Methyl-4-phenylpyridinium affects response to toxic substance], in Cell Line, Tumor (PMID 23022493)
- Dimethyl Sulfoxide promotes the reaction [chloramine-T affects response to toxic substance], in Cell Line, Tumor (PMID 23022493)
